Drug: Betibeglogene autotemcel (USAN/INN)
KEGG drug D11930
Also called: Zynteglo (TN)

Properties:
Type: Cellular therapy product

Efficacy:
Hematologic disease treatment

Diseases:
beta-Thalassemia

Targets:
CD34

Pathways of the targets:
Cell adhesion molecules (hsa04514)
Hematopoietic cell lineage (hsa04640)

Classification:
Anatomical Therapeutic Chemical (ATC) classification > B BLOOD AND BLOOD FORMING ORGANS > B06 OTHER HEMATOLOGICAL AGENTS > B06A OTHER HEMATOLOGICAL AGENTS > B06AX Other hematological agents > B06AX02 Betibeglogene autotemcel
Target-based classification of drugs > Cell surface molecules and ligands > Other cell surface molecules > CD molecules > CD34
New drug approvals in the USA [br08319.html] > Cellular and gene therapy products
New drug approvals in the USA, Europe and Japan [br08328.html] > Approval dates by FDA, EMA and PMDA

Comment:
Treatment of betathalassemia
ATC code: B06AX02
Product: D11930<US>

Cross-references:
PubChem: 497620343
